LINC02036 (Homo sapiens): relations recorded in Comparative Toxicogenomics Database

LINC02036 is affected by sodium arsenite [PMID 29301061].